# hsa-miR-5581-3p

Organism: Mus musculus
Source: miRTarBase
Content: experimentally tested microRNA to target interactions; genes are those of the organism named

Weak evidence from HITS-CLIP聽, PMID 24038734 (1):
- Lmtk2 (lemur tyrosine kinase 2)
